Regulon: SO1703 regulon
Organism: Shewanella sp MR-4
Source: RegPrecise 3
Regulator type: Transcription factor
Regulation mode: repressor
Size: 4 genes in 1 operons
Method: comparative genomics reconstruction; positions are relative to the first gene's start codon
Biological process: Multidrug resistance
Regulator family: TetR
Regulator locus tag: Shewmr4_2576
Regulog: SO1703 - Shewanellaceae

Regulated operons:
- SO1703-SO1705-SO1706-SO1707. Site: TATTCATCAATAGATGAATT at -35 (score 6.6). Genes: SO1703 (Shewmr4_2576): Transcriptional regulator, TetR family; SO1705 (Shewmr4_2575): hypothetical HlyD family secretion protein; SO1706 (Shewmr4_2574): ABC-type multidrug transport system, ATPase component; SO1707 (Shewmr4_2573): ABC transporter, permease protein, putative.
